Organism: Homo sapiens

Receptors in cell-cell communication lists:
GRID2 (Glutamate receptor ionotropic, delta-2): listed by ConnectomeDB2025; inferred from the human pair; PMID 22117778
NRXN1 (Neurexin-1): listed by ConnectomeDB2025; inferred from the human pair; PMID 20537373
NRXN2 (Neurexin-2): listed by ConnectomeDB2025; inferred from the human pair; PMID 36395107
NRXN3 (Neurexin-3): listed by ConnectomeDB2025; inferred from the human pair; PMID 36205393

Ligand: CBLN1
Protein name: Cerebellin-1